A drug

Properties:
  Formula: C22H31N3O6S2
  Exact mass: 497.1654
  Mol weight: 497.63

Efficacy:
  Antibacterial, Cell wall biosynthesis inhibitor

Targets:
  penicillin binding protein

Interactions:
  Drug interaction

Class:
  Antibacterial
  DG01710  beta-Lactam antibiotic
  DG01713  Penicillin skeleton group
  DG01458  Carbapenem

Name of this drug: Tebipenem pivoxil (JAN/USAN/INN)
KEGG drug D09598
Also called: Orapenem (TN)

Classification:
  Anatomical Therapeutic Chemical (ATC) classification > J ANTIINFECTIVES FOR SYSTEMIC USE > J01 ANTIBACTERIALS FOR SYSTEMIC USE > J01D OTHER BETA-LACTAM ANTIBACTERIALS > J01DH Carbapenems > J01DH06 Tebipenem pivoxil
  Therapeutic category of drugs in Japan > 6  Agents against pathologic organisms and parasites > 61  Antibiotics > 613  Acting mainly on gram-positive and gram-negative bacteria > 6139  Others
  Drug groups > Antibacterial > DG01710  beta-Lactam antibiotic > DG01713  Penicillin skeleton group > DG01458  Carbapenem > DG03012  Tebipenem pivoxil
  Drug classes > Antibacterial > DG01458  Carbapenem
  Antimicrobials > Antibacterials > Cell wall biosynthesis inhibitor, beta-lactam > Carbapenem
  New drug approvals in Japan [br08318.html] > Drugs with new active ingredients
  Prodrugs [br08324.html]

Comment:
  Active form of prodrug: Tebipenem
  Treatment of severe infections
  Therapeutic category: 6139
  ATC code: J01DH06
  Chemical structure group: DG03012
  Product (DG03012): D09598<JP>

Cross-references:
  PubChem: 124490338
  LigandBox: D09598
